A mathematical model

Component x
  values: x = 2
  d(x)/dtime = a1 / (k1 + y) - b1 * x
Component y
  values: y = 1
  d(y)/dtime = epsilon * ((a2 + a3 * x) * y * z / (k2 + x^2) - b2 * y)
Component z
  values: z = 0.15
  d(z)/dtime = epsilon * delta * (a4 * x - (a5 * x * z / (k3 + x) + b3 * z))
Component model_parameters
  values: epsilon = 0.1, delta = 0.9, a1 = 0.05, a2 = 0.009, a3 = 0.675, a4 = 0.01, a5 = 0.005, b1 = 0.1, b2 = 0.3, b3 = 0.01, k1 = 0.1, k2 = 0.5, k3 = 0.025

This is Modeling of bone formation and resorption mediated by parathyroid hormone: response to estrogen/PTH therapy (CellML model, repository ModelEngineering/ExplorerSB).

Publication: PMID 12753937

This CellML model represents the core model from the published paper (eqs 4-6), and describes changes in the concentration of PTH, the number of osteoclasts and the number of osteoblasts. The model runs in OpenCell to recreate the published results (figure 3b and 3c). The units are all dimensionless (in accordance with the published paper) and are therefore consistent. However a dimensionless time does mean that the model will not run in COR.
ABSTRACT: Bone, a major reservoir of body calcium, is under the hormonal control of the parathyroid hormone (PTH). Several aspects of its growth, turnover, and mechanism, occur in the absence of gonadal hormones. Sex steroids such as estrogen, nonetheless, play an important role in bone physiology, and are extremely essential to maintain bone balance in adults. In order to provide a basis for understanding the underlying mechanisms of bone remodeling as it is mediated by PTH, we propose here a mathematical model of the process. The nonlinear system model is then utilized to study the temporal effect of PTH as well as the action of estrogen replacement therapy on bone turnover. Analysis of the model is done on the assumption, supported by reported clinical evidence, that the process is characterized by highly diversified dynamics, which warrants the use of singular perturbation arguments. The model is shown to exhibit limit cycle behavior, which can develop into chaotic dynamics for certain ranges of the system's parametric values. Effects of estrogen and PTH administrations are then investigated by extending on the core model. Analysis of the model seems to indicate that the paradoxical observation that intermittent PTH administration causes net bone deposition while continuous administration causes net bone loss, and certain other reported phenomena may be attributed to the highly diversified dynamics which characterizes this nonlinear remodeling process.
The original paper reference is cited below:
Modeling of bone formation and resorption mediated by parathyroid hormone: response to estrogen/PTH therapy, Chontita Rattanakul, Yongwimon Lenbury, Nateetip Krishnamara, and David J. Wollkind, 2003,BioSystems, 70, 55-72. PubMed ID: 12753937